Organism: Homo sapiens

Complexes listed under this subunit:
1. (E.F.G) complex: SNRPE, [this subunit], SNRPG [CORUM, Compleat; PMID 9020971]

Subunit: SNRPF